Pathway figure: Illustration of comparative percentile rank between transcriptome data of C
Paper: Light-Exposed Metabolic Responses of Cordyceps militaris through Transcriptome-Integrated Genome-Scale Modeling. Panyawarin Soommat, et al. Biology (Basel). 2024 Mar;13(3). PMC10967962, F5
Text mining of the figure suggests these Homo sapiens genes: MSX2, PSMA5, AP5Z1, FBXO3, CD40, ARHGEF7, ASCC1, H3P40, TNFRSF11A

Caption: Illustration of comparative percentile rank between transcriptome data of C. militaris under sucrose upon light exposure [13], the predicted fluxes of iPS1474 (FBA) and iPS1474-tiGSMM-P50 for carotenoid biosynthetic pathway. Abbreviated metabolite names are as follows: HMG-CoA, 3-hydroxy-3-methylglutaryl-CoA; MVA, mevalonate; MVA-5-P, 5-phosphomevalonate; IPP, isopentenyl diphosphate; DMPP, dimethylallyl diphosphate; GPP, geranyl diphosphate; FPP, farnesyl diphosphate; and GGPP, Geranylgeranyl diphosphate
